EIF4E
Type: protein
Organism: Homo sapiens
Identifier: P06730
Protein name: Eukaryotic translation initiation factor 4E

Curated causal relations that act on it:
PABPC1 (Polyadenylate-binding protein 1) up-regulates the activity of EIF4E by binding.
  Evidence (PMID 30209168; Homo sapiens): The binding of PABP to mRNA poly(A) tails is followed by interactions with eukaryotic initiation factor (eIF4G) and other translation factors, including eIF4E, to constitute a translation initiation complex, which mediates cellular mRNA circularization and enhances cap-dependent translation by facilitating ribosome recycling

AURKA (Aurora kinase A) up-regulates the activity of EIF4E by phosphorylation.
  Evidence (PMID 28073841; Homo sapiens): In this study, we demonstrated for the first time that AURKA can phosphorylate and activate EIF4E.

MKNK1 (MAP kinase-interacting serine/threonine-protein kinase 1) up-regulates EIF4E by phosphorylation at Ser209 (DTATKSGsTTKNRFV).
  Evidence (PMID 17724079; Homo sapiens): Inhibition of mammalian target of rapamycin induces phosphatidylinositol 3-kinase-dependent and mnk-mediated eukaryotic translation initiation factor 4e phosphorylation.Therefore, eif4e is considered a survival protein involved in cell cycle progression, cell transformation, and apoptotic resistance. Phosphorylation of eif4e (usually at ser209) increases its binding affinity for the cap of mrna and may also favor its entry into initiation complexes.
  Evidence (PMID 20626350; Homo sapiens): Mnk1 and mnk2 regulate protein synthesis by phosphorylating the initiation factor eif4e.
  Evidence (PMID 9878069; Homo sapiens): Mnk1 and mnk2 regulate protein synthesis by phosphorylating the initiation factor eif4e.

MKNK2 (MAP kinase-interacting serine/threonine-protein kinase 2) up-regulates EIF4E by phosphorylation at Ser209 (DTATKSGsTTKNRFV).
  Evidence (PMID 17724079; Homo sapiens): Inhibition of mammalian target of rapamycin induces phosphatidylinositol 3-kinase-dependent and mnk-mediated eukaryotic translation initiation factor 4e phosphorylation.Therefore, eif4e is considered a survival protein involved in cell cycle progression, cell transformation, and apoptotic resistance. Phosphorylation of eif4e (usually at ser209) increases its binding affinity for the cap of mrna and may also favor its entry into initiation complexes.

PRKCA (Protein kinase C alpha type) up-regulates EIF4E by phosphorylation at Ser209 (DTATKSGsTTKNRFV).
  Evidence (PMID 8662663; Mus musculus): Phosphorylation of eIF-4E on serine 209 by protein kinase C is inhibited by the translational repressors, 4E-binding proteins.[..] This suggests a two-step model for the phosphorylation (and activation) of eIF4E by growth factors and hormones: first, dissociation of eIF4E .

PRKCB (Protein kinase C beta type) up-regulates EIF4E by phosphorylation at Ser209 (DTATKSGsTTKNRFV).
  Evidence (PMID 8662663; Mus musculus): Phosphorylation of eIF-4E on serine 209 by protein kinase C is inhibited by the translational repressors, 4E-binding proteins.[..] This suggests a two-step model for the phosphorylation (and activation) of eIF4E by growth factors and hormones: first, dissociation of eIF4E .

DDX3X (ATP-dependent RNA helicase DDX3X) down-regulates the activity of EIF4E by binding.
  Evidence (PMID 17667941; Homo sapiens, HuH-7 cell): DDX3 is a human RNA helicase with plethoric functions. we identified translation initiation factor eukaryotic initiation factor 4E (eIF4E) as a DDX3-binding partner. Interestingly, DDX3 utilizes a consensus eIF4E-binding sequence YIPPHLR to interact with the functionally important dorsal surface of eIF4E in a similar manner to other eIF4E-binding proteins. Furthermore, cap affinity chromatography analysis suggests that DDX3 traps eIF4E in a translationally inactive complex by blocking interaction with eIF4G.

EIF4EBP1 (Eukaryotic translation initiation factor 4E-binding protein 1) down-regulates the activity of EIF4E by binding.
  Evidence (PMID 23584478; Homo sapiens): The rate-limiting factor for translation is eukaryotic translation initiation factor 4E (eIF4E), which is negatively regulated by eIF4E-binding protein 1 (4E-BP1).

4E2RCat (chemical) down-regulates the activity of EIF4E by chemical inhibition.
  Evidence (PMID 21507972; Homo sapiens, epithelial cell): Characterization of 4E2RCat, an inhibitor of eIF4E-eIF4G interaction. Herein we describe a molecule from this screen that prevents the interaction between eIF4E (the cap-binding protein) and eIF4G (a large scaffolding protein), inhibiting cap-dependent translation. This inhibitor significantly decreased human coronavirus 229E (HCoV-229E) replication, reducing the percentage of infected cells and intra- and extracellular infectious virus titers.

PPP2CA (Serine/threonine-protein phosphatase 2A catalytic subunit alpha isoform) down-regulates EIF4E by dephosphorylation at Ser209 (DTATKSGsTTKNRFV).
  Evidence (PMID 20927323; Homo sapiens): A recent study using genetically engineered mouse models has clearly shown that mnk-mediated eif4e phosphorylation is absolutely required for eif4e's oncogenic action. Taken together, we conclude that pp2a negatively regulates eif4e phosphorylation and eif4f complex assembly through dephosphorylation of mnk and eif4e, thus suggesting a novel mechanism by which pp2a exerts its tumor-suppressive function.

MTOR (Serine/threonine-protein kinase mTOR) down-regulates the activity of EIF4E by phosphorylation.
  Evidence (PMID 35697076; Homo sapiens): Mechanistic target of rapamycin complex 1 (mTORC1) phosphorylates and inhibits eukaryotic translation initiation factor 4E (eIF4E)-binding protein 1 (4E-BP1).

BIRC2 (Baculoviral IAP repeat-containing protein 2) destabilizes EIF4E by ubiquitination.
  Evidence (PMID 28852129; Homo sapiens): We found that endogenous eIF4E was ubiquitinated by cIAP1, and ubiquitinated eIF4E accumulated upon MG132 treatment.

STUB1 (E3 ubiquitin-protein ligase CHIP) destabilizes EIF4E by ubiquitination.
  Evidence (PMID 28852129; Homo sapiens): This collaborative activity of cIAP1 and CHIP directs eIF4E toward degradation, controlling its levels and suppressing tumorigenesis. We next sought to investigate whether eIF4E ubiquitination is enhanced by the collaborative activity of cIAP1 and CHIP, which we define as both the E3 ligase activity of cIAP1 alone and the E3 ligase activity of cIAP1 and CHIP together.

PRKCG (Protein kinase C gamma type) acts, with unknown effect, on EIF4E by phosphorylation at Ser209 (DTATKSGsTTKNRFV).
  Evidence (PMID 8662663; Mus musculus): Phosphorylation of eIF-4E on serine 209 by protein kinase C is inhibited by the translational repressors, 4E-binding proteins.